Pathway figure: Function of TGFB1 in normal lung and lung cancer cell responses to radiotherapy
Paper: Advances in targeting the transforming growth factor β1 signaling pathway in lung cancer radiotherapy. Zhonghua Lu, et al. Oncol Lett. 2017 Nov;14(5):5681-5687. PMC5661375, F2
Automatic matches of the figure's words to Homo sapiens gene names (unchecked): SMAD3, SMAD2, SMAD4

Caption: Function of TGF-β1 in normal lung and lung cancer cell responses to radiotherapy. In normal lung cells: ROS are produced following exposure to radiation; ROS subsequently activate the TGF-β1 signaling pathway and stimulate TGF-β1 secretion into the plasma, a potential risk factor for radiation-induced lung injury (). In lung cancer cells: Regulation of the expression of certain miRs follows TGF-β1 signaling pathway activation; the TGF-β1 signaling molecules diffuse to and activate bystander cells (); miR-183 may transcriptionally be regulated by the TGF-β1 signaling pathway to silence NK cells by repressing DAP12 transcription, which is critical for surface NK receptor stabilization and downstream signal transduction (); TGF-β1 exposure induces EMT and radiotherapy resistance (). TGF-β, transforming growth factor β; EMT, epithelial-mesenchymal transition; NK, natural killer; ROS, reactive oxygen species; RP, radiation pneumonitis; I-SMAD, inhibitory SMAD; SBE, SMAD binding element; P, phosphorylated; miR, microRNA.
